M6A Readers YTHDF1 and YTHDF2 Synergistically Control Cerebellar Parallel Fiber Growth by Regulating Local Translation of the Key Wnt5a Signaling Components in Axons
The m6A Readers YTHDF1 and YTHDF2 Synergistically Control Cerebellar Parallel Fiber Growth by Regulating Local Translation of the Key Wnt5a Signaling Components in Axons. Jun Yu, et al. Adv Sci (Weinh). 2021 Nov;8(22):2101329. PMC8596126, F8

A working model shows that YTHDF1 and YTHDF2 work synergistically to regulate Wnt5a‐PCP signaling pathway and cerebellar granule cell axon growth. A) Under normal conditions, YTHDF1 promotes the translation of m6A‐modified Dvl1 mRNA in GC axons. Dvl1 can block Wnt5a‐Fzd3‐activated PCP signaling. Meanwhile, YTHDF2 facilitates Wnt5a mRNA degradation to downregulate Wnt5a protein level in GC axons. So both YTHDF1 and YTHDF2 negatively regulate Wnt5a‐PCP signaling pathway and GC axon growth. B) In Ythdf1 and Ythdf2 cKO mice, local translation of Dvl1 mRNA and decay of Wnt5a mRNA in GC axons are inhibited, respectively. The resulting downregulation of Dvl1 and upregulation of Wnt5a protein levels in axons potentiate Wnt5a‐PCP signaling and promote GC axon growth.

Automatic matches of the figure's words to Homo sapiens gene names (unchecked): YTHDF2, FZD3, YTHDF1
